Reaction: Acceptor + (3Z)-Phycocyanobilin <-> 2 H+ + Reduced acceptor + (3Z)-Phytochromobilin (SABIO-RK)